# nonribosomal peptide synthetase protein VioI
KEGG ortholog K16100
Symbol: vioI

## Pathways
Nonribosomal peptide structures (map01054)

## Functional classification
KEGG Orthology (KO) > Brite Hierarchies > Protein families: metabolism > Polyketide biosynthesis proteins
Polyketide biosynthesis proteins > Nonribosomal peptide synthetase (NRPS) > Linear NRPS > Viomycin synthetase

## References
Thomas MG et al. Deciphering tuberactinomycin biosynthesis: isolation, sequencing, and annotation of the viomycin biosynthetic gene cluster. Antimicrob Agents Chemother 47:2823-30 (2003) doi:10.1128/AAC.47.9.2823-2830.2003
